# IL2 signalling
Organism: Homo sapiens
Source: CellChatDB v2

Ligand -> receptor pairs (+ joins subunits):
1. IL2 -> IL2RA+IL2RB+IL2RG (secreted signaling; KEGG: hsa04060)
2. IL2 -> IL2RB+IL2RG (secreted signaling; KEGG: hsa04060)
3. IL4 -> IL4R+IL2RG (secreted signaling; KEGG: hsa04060)
4. IL7 -> IL7R+IL2RG (secreted signaling; KEGG: hsa04060)
5. IL9 -> IL9R+IL2RG (secreted signaling; KEGG: hsa04060)
6. IL15 -> IL15RA+IL2RB+IL2RG (secreted signaling; KEGG: hsa04060)
7. IL21 -> IL21R+IL2RG (secreted signaling; KEGG: hsa04060)
8. TSLP -> IL7R+CRLF2 (secreted signaling; KEGG: hsa04060)

Ligand-side genes: IL15 (Interleukin-15); IL2 (Interleukin-2); IL21 (Interleukin-21); IL4 (Interleukin-4); IL7 (Interleukin-7); IL9 (Interleukin-9); TSLP (Thymic stromal lymphopoietin)
Receptor genes: CRLF2 (Cytokine receptor-like factor 2); IL15RA (Interleukin-15 receptor subunit alpha); IL21R (Interleukin-21 receptor); IL2RA (Interleukin-2 receptor subunit alpha); IL2RB (Interleukin-2 receptor subunit beta); IL2RG (Cytokine receptor common subunit gamma); IL4R (Interleukin-4 receptor subunit alpha); IL7R (Interleukin-7 receptor subunit alpha); IL9R (Interleukin-9 receptor)